Rida (MGI:MGI:1095401)
Organism: Mus musculus
Type: Gene Ontology causal activity model

Other statements:
- Rida (located in mitochondrion) [high throughput direct assay: PMID 18614015]